MNXR154815: Transport of AspValAsn, Extracellular

Reaction: PMF [side 1] + Aspartyl-Valyl-Asparagine [side 1] = PMF [side 2] + Aspartyl-Valyl-Asparagine [side 2]
Mass and charge balanced. Transport between compartments.
Compounds:
- PMF (MNXM01; mnx:PMF), H, charge 1, SMILES [H+]
- Aspartyl-Valyl-Asparagine (MNXM744657; biggM:aspvalasn), C13H21N4O7, charge -1, SMILES CC(C)[C@H](NC(=O)[C@H](N)CC(=O)[O-])C(=O)N[C@H](CC(N)=O)C(=O)O

The same reaction in each source database:
- BiGG ASPVALASNt (Transport of AspValAsn, Extracellular): H+ [cytosol] + Aspartyl-Valyl-Asparagine [cytosol] = H+ [extracellular] + Aspartyl-Valyl-Asparagine [extracellular]
- VMH ASPVALASNt: h [extracellular] + Aspartyl-Valyl-Asparagine [extracellular] => h [cytosol] + Aspartyl-Valyl-Asparagine [cytosol]
